Organism: Homo sapiens

Regulation collected from pathway and interaction resources:
- CUL3+RBX1+SKP1 complex activates [this gene product] [SIGNOR; PMID 27641145]
- KLHL21 (Kelch-like protein 21) activates [this gene product] [SIGNOR; PMID 27641145]

Target: EB1/MLL
Identifier: Q5UEC6